MNXR179411: RXN-1348

Reaction: (E)-hex-2-en-1-ol = (E)-hex-2-enal
Not balanced or not checked.
Compounds:
- (E)-hex-2-en-1-ol (MNXM1107750; chebi:141205), C6H12O, charge 0, SMILES CCC/C=C/CO
- (E)-hex-2-enal (MNXM1369480; chebi:28913), C6H10O, charge 0, SMILES CCC/C=C/C=O

The same reaction in each source database:
- ModelSEED rxn30784 (RXN-1348; reac_653): 2 H+ + Leaf aldehyde = trans-2-hexenol
